PARD3-PARD6A-PRKCI complex
Canis lupus familiaris, CORUM

The ternary complex formation and junctional co-localization of PAR-6 with aPKC and ASIP/PAR-3 are observed during the early stage of epithelial cell polarization. PAR-6 forms a stable protein complex through the disappearance and reformation of cell-cell contact induced by calcium switch.

Synonyms: PAR-6-aPKC-PAR-3 complex
Functions: cell-cell junction assembly; cell junction; polarized epithelial cell differentiation
Cell line: epithelium
Purification: coimmunoprecipitation
Reference: PMID 11532031

Subunits (3):
- PRKCI (protein kinase C iota): Protein kinase C
- PARD6A (par-6 family cell polarity regulator alpha): Par-6 family cell polarity regulator alpha
- PARD3 (par-3 family cell polarity regulator): Par-3 family cell polarity regulator
